APEH (N-acylaminoacyl-peptide hydrolase)
Signalling relations curated in SPIKE. Organism: Homo sapiens.

Upstream: MYC activates (+) APEH by transcription regulation. MYC putative target genes [Zeller 2006, PMID 17093053]
Interacts with: HLA-B (Y2H) [PMID 17145710]; IST1 (Y2H) [PMID 16189514]; APEH (Y2H) [PMID 16189514]; APEH (Y2H) [PMID 16189514]; MCC (Y2H) [PMID 17145710]; UBA5 (IP) [PMID 16189514]